A KEGG module

Reaction steps
(1) D-Fructose 6-phosphate => D-Mannose 6-phosphate. D-Mannose 6-phosphate <=> D-Fructose 6-phosphate (R00772, EC 5.3.1.8); catalysed by mannose-6-phosphate isomerase (manA, MPI, K01809). Genes: human MPI; budding yeast PMI40; Arabidopsis DIN9, MEE31; E. coli manA.
(2) D-Mannose 6-phosphate => D-Mannose 1-phosphate. D-Mannose 6-phosphate <=> D-Mannose 1-phosphate (R01818, EC 5.4.2.8); catalysed by phosphomannomutase (PMM, K17497). Genes: human PMM1, PMM2; budding yeast SEC53; Arabidopsis PMM.
(3) D-Mannose 1-phosphate => GDP-mannose. GTP + D-Mannose 1-phosphate <=> Diphosphate + GDP-mannose (R00885, EC 2.7.7.13); catalysed by mannose-1-phosphate guanylyltransferase (GMPP, K00966). Genes: human GMPPB, GMPPA; budding yeast PSA1; Arabidopsis AT1G74910, AT2G04650, CYT1, AT3G55590, AT4G30570.
(4) GDP-mannose => GDP-L-galactose. GDP-mannose <=> GDP-L-galactose (R00889, EC 5.1.3.18); catalysed by GDP-D-mannose 3', 5'-epimerase (GME, K10046). Genes: Arabidopsis GME.
(5) GDP-L-galactose => beta-L-Galactose 1-phosphate. GDP-L-galactose + D-Mannose 1-phosphate <=> beta-L-Galactose 1-phosphate + GDP-mannose (R07678, EC 2.7.7.69); catalysed by GDP-L-galactose phosphorylase (VTC2_5, K14190). Genes: Arabidopsis VTC2, VTC5.
(6) beta-L-Galactose 1-phosphate => L-Galactose. beta-L-Galactose 1-phosphate + H2O <=> L-Galactose + Orthophosphate (R07674, EC 3.1.3.93); catalysed by inositol-phosphate phosphatase / L-galactose 1-phosphate phosphatase (VTC4, K10047). Genes: Arabidopsis VTC4.
(7) L-Galactose => L-Galactono-1,4-lactone. L-Galactose + NAD+ <=> L-Galactono-1,4-lactone + NADH + H+ (R07675, EC 1.1.1.122, 1.1.1.316); catalysed by L-galactose dehydrogenase (GalDH, K17744). Genes: Arabidopsis AT4G33670.
(8) L-Galactono-1,4-lactone => Ascorbate. L-Galactono-1,4-lactone + 2 Ferricytochrome c <=> Ascorbate + 2 Ferrocytochrome c + 2 H+ (R00640, EC 1.3.2.3); catalysed by L-galactono-1,4-lactone dehydrogenase (GLDH, K00225). Genes: Arabidopsis GLDH.

Required orthologs, block by block
(1) mannose-6-phosphate isomerase (manA, MPI, K01809)
(2) phosphomannomutase (PMM, K17497)
(3) mannose-1-phosphate guanylyltransferase (GMPP, K00966)
(4) GDP-D-mannose 3', 5'-epimerase (GME, K10046)
(5) GDP-L-galactose phosphorylase (VTC2_5, K14190)
(6) inositol-phosphate phosphatase / L-galactose 1-phosphate phosphatase (VTC4, K10047)
(7) L-galactose dehydrogenase (GalDH, K17744)
(8) L-galactono-1,4-lactone dehydrogenase (GLDH, K00225)

Logical definition
K01809 K17497 K00966 K10046 K14190 K10047 K17744 K00225

Name of this module: Ascorbate biosynthesis, plants, fructose-6P => ascorbate
KEGG module M00114
Class: Pathway modules > Carbohydrate metabolism > Other carbohydrate metabolism

Pathways
* Fructose and mannose metabolism (map00051)
* Ascorbate and aldarate metabolism (map00053)
* Metabolic pathways (map01100)
* Biosynthesis of secondary metabolites (map01110)
* Biosynthesis of cofactors (map01240)

References
* Linster CL et al. Arabidopsis VTC2 Encodes a GDP-L-Galactose Phosphorylase, the Last Unknown Enzyme in the Smirnoff-Wheeler Pathway to Ascorbic Acid in Plants. J Biol Chem 282:18879-85 (2007) doi:10.1074/jbc.M702094200
